Schematic diagram showing the outline of this study
Curcumin controls the senescence of adipose-derived mesenchymal stem cells via the FoxO3/autophagy signaling pathway to enhance joint homeostasis for osteoarthritis therapy. Rui Zhang, et al. Stem Cell Res Ther. 2026;17(NA). PMC12771826, F7

Schematic diagram showing the outline of this study. Curcumin promoted autophagy via a FoxO3-dependent pathway to mitigate ADSC senescence. Intra-articular injection of curcumin-pretreated ADSCs optimized the therapeutic effects on cartilage damage, synovitis and subchondral bone deterioration to enhance joint homeostasis

Text mining of the figure suggests these Mus musculus genes: oh, Foxo3, Becn1
